Pathway figure: DREAM complex: Master coordinator of cell cycle dependent gene expression
Paper: The DREAM complex: Master coordinator of cell cycle dependent gene expression. Subhashini Sadasivam, et al. Nat Rev Cancer. ;13(8):585-595. PMC3986830, F1
Candidate Homo sapiens genes, from OCR of the figure and alias matching: CDK4, E2F1, FBXW7, CDK2, DYRK1A, LATS1, LATS2, FOXM1

Caption: A. RB mediated repression of the activator E2Fs is relieved after cells pass the restriction point. Cyclins D and E in complex with cyclin dependent kinases (CDKs) relieve RB-mediated repression of E2F. The activator E2Fs including E2F1, E2F2 and E2F3 contribute to expression of the early cell cycle genes during the G1 to S phase transition (green arrow). RB may restrict E2F dependent gene expression during DNA damage signalling or oncogene-induced senescence. The classic model of the RB-E2F pathway depicted here does not account for the expression of G2/M late cell cycle genes (blue arrow) during G2/M. Perturbations in RB control of E2F activity occur in most cancer types and include inactivating mutations of the RB gene itself, increased CDK activity due to overexpression of cyclins D and E or loss of FBXW7, decreased expression of CDK inhibitors such as p16INK4a and p21, or expression of viral cyclins such as KSHV viral cyclin that binds to cellular CDKs and renders them resistant to inhibition by CDK inhibitors , . In addition, the viral oncoproteins, papilloma virus E7, polyomavirus large T antigen or adenovirus E1A can bind to RB and dissociate it from E2F.B. The central role of the MuvB core in binding and directing key transcription factors to the promoters of cell cycle genes during various cell cycle phases. MuvB binds p130-E2F4-DP to form DREAM in G0 and repress all cell cycle dependent gene expression. Association of the MuvB core with p130-E2F4 is dependent on DYRK1A-mediated phosphorylation of the MuvB subunit, LIN52. The MuvB core sequentially recruits BMYB during S phase and then FOXM1 to the promoters of the G2/M genes. In all three instances, the MuvB core is essential for targeting the complexes to specific sets of cell cycle gene promoters.
